Transcription factor: MACC1 (MET transcriptional regulator MACC1)
Species: Homo sapiens
Database: OmniPath curated transcription factor targets

Targets, with the resources that list them (1):
- MET (MET proto-oncogene, receptor tyrosine kinase): SIGNOR; PMID 19098908
